# Mutation-inactivated BAX to apoptotic pathway
KEGG network element N00099, Homo sapiens
Type: Variant

## Definition
BAX* // CYCS

## Steps
1. BAX* has lost its interaction with CYCS.

## Variants
  581v1 (BAX*)  BAX mutation

## Genes
  BAX; BCL2 associated X, apoptosis regulator (GeneID 581)
  CYCS; cytochrome c, somatic (GeneID 54205)

## Network maps
  Colorectal cancer (nt06260)
  Apoptosis (cancer) (nt06231)

## Pathways
  Colorectal cancer (hsa05210)

## Diseases
  Colorectal cancer (H00020)

## References
  Hector S and Prehn JH. Apoptosis signaling proteins as prognostic biomarkers in colorectal cancer: a review. Biochim Biophys Acta 1795:117-29 (2009) doi:10.1016/j.bbcan.2008.12.002
